Pathway figure: TPO signaling pathway
Paper: Thrombopoietin and hematopoietic stem cells. Carolyn A de Graaf, et al. Cell Cycle. 2011 May 15;10(10):1582-1589. PMC3127159, F2
Text mining of the figure suggests these Homo sapiens genes: TPO, JAK2, BCL2

Caption: TPO signaling pathway. In unstimulated cells (A), Mpl (in yellow) exists as a monomer, and signaling molecules, such as JAK2 and STATs, are inactive. Upon TPO binding (B), Mpl dimerizes. This conformational change results in phosphorylation of its associated JAK2 molecules, which leads to phosphorylation of Mpl and activation of downstream signaling pathways, including STATs, the MAPK pathway and the PI3K pathway. JAK2 can phosphorylate STAT3 and STAT5 in response to TPO signaling, which results in their dimerization and translocation to the nucleus. There transcription is initiated, and the integration of these pathways leads to the downstream effect of TPO. STATs also induce transcription of SOCS proteins, which are generally not expressed, resulting in negative feedback and downregulation of JAK2 and Mpl activation.
